PRKAB2 (Homo sapiens): relations recorded in INOH
These relations were computed from reaction records, so a cited paper may support only one of the underlying steps. Where INOH names a whole class, such as kinases, every member is listed, tested or not.

PRKAB2 changes the state of AKT1 [PMID 13678960, 15996891, 16303314]; AKT2 [PMID 13678960, 15996891, 16303314]; AKT3 [PMID 13678960, 15996891, 16303314].
PRKAB2 controls phosphorylation of AKT1 [PMID 15996891, 16303314]; AKT2 [PMID 15996891, 16303314]; AKT3 [PMID 15996891, 16303314]; TSC2 [PMID 14651849, 15780592, 17097148, 17277771, 17386266, 18466115 and 1 more].